Regulated entity: IL3
Type: protein
Organism: Homo sapiens
Identifier: P08700
Protein name: Interleukin-3

Curated causal relations that act on it:
- NFIL3 (Nuclear factor interleukin-3-regulated protein) increases the expression of IL3 by transcriptional regulation.
  Evidence (PMID 7565758; Hylobates lar): NF-IL3A transactivates the IL-3 promoter through the A region sequences.